Cysteine desulfurase, mitochondrial (NFS1, YCL017C, UniProt P25374); also called tRNA-splicing protein SPL1

Organism: Saccharomyces cerevisiae S288C
EC: 2.8.1.7
Location: Mitochondrion
General function: Involved in metabolic process
Specific function: Catalyzes the removal of elemental sulfur from cysteine to produce alanine. It supplies the inorganic sulfur for iron- sulfur (Fe-S) clusters. Involved in both tRNA-processing and mitochondrial metabolism

Reactions:
L-Cysteine + an [L-cysteine desulfurase] L-cysteine persulfide => an [L-cysteine desulfurase] L-cysteine persulfide + L-Alanine

Pathways:
Thiamine metabolism (ec00730)

Metabolites:
L-Cysteine; L-Alanine

Gene Ontology:
Function: transferase activity, transferring sulfur-containing groups; sulfurtransferase activity; cysteine desulfurase activity; catalytic activity; transferase activity; binding; cofactor binding; pyridoxal phosphate binding
Process: sulfur amino acid metabolic process; cysteine metabolic process; metabolic process; cellular metabolic process; cellular amino acid and derivative metabolic process; cellular amino acid metabolic process

References:
PMID 8444805, PMID 1574125, PMID 6396161, PMID 10406803, PMID 10551871, PMID 14562106